D-altrose
Rattus norvegicus, Comparative Toxicogenomics Database, MeSH C576314

Effects on cell and tissue processes:
- [[Vitamin E co-treated with Methomyl] affects carbohydrate metabolic process] which results in decreased abundance of D-altrose, in Plasma (PMID 28425351)
